Pathway figure: Model for the sex‐specific regulation of aging in C. elegans
Paper: Sex‐specific regulation of aging in Caenorhabditis elegans . Bernadette Hotzi, et al. Aging Cell. 2018 Jun;17(3):e12724. PMC5946081, F5
Possible Caenorhabditis elegans genes, matched automatically to the figure's text: tra-1, daf-2, daf-16

Caption: Model for the sex‐specific regulation of aging in C. elegans. TRA‐1, the terminal transcription factor of the nematode sex‐determination pathway, promotes the expression of daf‐16 (d/f and a isoforms) to extend lifespan and to promote dauer development in hermaphrodites. As TRA‐1 is essentially active only in hermaphrodites, hermaphrodites live significantly longer than males. “IIS” denotes insulin/IGF‐1 signaling. Arrows indicate activations, and the bar represents inhibitory regulatory interaction
